4-cyanobenzyl alcohol + NAD(+) = 4-cyanobenzaldehyde + NADH + H(+)
Rhea reaction RHEA:65044

Left side:
- 4-cyanobenzyl alcohol: CHEBI:156307; formula C8H7NO, charge 0; SMILES N#Cc1ccc(CO)cc1
- NAD(+) [NAD(1−)]: CHEBI:57540; formula C21H26N7O14P2, charge -1; SMILES NC(=O)c1ccc[n+]([C@@H]2O[C@H](COP(=O)([O-])OP(=O)([O-])OC[C@H]3O[C@@H](n4cnc5c(N)ncnc54)[C@H](O)[C@@H]3O)[C@@H](O)[C@H]2O)c1
Right side:
- 4-cyanobenzaldehyde: CHEBI:156308; formula C8H5NO, charge 0; SMILES N#Cc1ccc(C=O)cc1
- NADH [NADH(2−)]: CHEBI:57945; formula C21H27N7O14P2, charge -2; SMILES NC(=O)C1=CN([C@@H]2O[C@H](COP(=O)([O-])OP(=O)([O-])OC[C@H]3O[C@@H](n4cnc5c(N)ncnc54)[C@H](O)[C@@H]3O)[C@@H](O)[C@H]2O)C=CC1
- H(+) [hydron]: CHEBI:15378; formula H, charge 1; SMILES [H+]
Reaction SMILES (left to right): N#CC1=CC=C(CO)C=C1.NC(=O)C1=CC=C[N+]([C@@H]2O[C@H](COP(=O)([O-])OP(=O)([O-])OC[C@H]3O[C@@H](N4C=NC5=C4N=CN=C5N)[C@H](O)[C@@H]3O)[C@@H](O)[C@H]2O)=C1>>[H]C(=O)C1=CC=C(C#N)C=C1.NC(=O)C1=CN([C@@H]2O[C@H](COP(=O)([O-])OP(=O)([O-])OC[C@H]3O[C@@H](N4C=NC5=C4N=CN=C5N)[C@H](O)[C@@H]3O)[C@@H](O)[C@H]2O)C=CC1.[H+]
Status: approved, chemically balanced.
Gene Ontology function: GO:0018456 aryl-alcohol dehydrogenase (NAD+) activity
Specific form of: an aromatic primary alcohol + NAD(+) = an aromatic aldehyde + NADH + H(+) (RHEA:12076)

Enzymes curated in Swiss-Prot (1 proteins, 1 organisms):
- Bacteroides fragilis (strain ATCC 25285 / DSM 2151 / CCUG 4856 / JCM 11019 / LMG 10263 / NCTC 9343 / Onslow / VPI 2553 / EN-2): hdhA, 7alpha-hydroxysteroid dehydrogenase (Q5LA59; experimental; PMID:21600233)

Literature: PMID:21600233
